One subsystem of Canto-Encalada2022-FBA of simultaneous degradation of ammonia and pollutants (BioModels BIOMD0000001061), a genome-scale metabolic model of Nitrosomonas europaea: 4 reactions and 6 genes.
The model assigns no subsystems; reactions are grouped by the KEGG pathway of their KEGG reaction, so a group may be only a fragment of its pathway.

1. Tyrosine transaminase, EC 2.6.1.1, 2.6.1.5, 2.6.1.57, 2.6.1.9
   2-Oxoglutarate + L-Tyrosine <=> 3-(4-Hydroxyphenyl)pyruvate + L-Glutamate  (cytosol)
   Genes: ALW85_RS04105 or ALW85_RS03390 or ALW85_RS01775

2. Hydroxybenzoate octaprenyltransferase, EC 2.5.1.39
   All-trans-Octaprenyl diphosphate + 4-Hydroxybenzoate => Diphosphate + 3-Octaprenyl-4-hydroxybenzoate  (cytosol)
   Genes: ALW85_RS09580

3. Octaprenyl-hydroxybenzoate decarboxylase, EC 4.1.1.98
   H+ + 3-Octaprenyl-4-hydroxybenzoate => CO2 + 2-Octaprenylphenol  (cytosol)
   Genes: ALW85_RS09585

4. 2-octaprenyl-6-hydroxyphenol methylase, EC 2.1.1.222
   S-Adenosyl-L-methionine + 2-Octaprenyl-6-hydroxyphenol => S-Adenosyl-L-homocysteine + H+ + 2-Octaprenyl-6-methoxyphenol  (cytosol)
   Genes: ALW85_RS13285

Genes: ALW85_RS04105, ALW85_RS03390, ALW85_RS01775, ALW85_RS09580, ALW85_RS13285, ALW85_RS09585

Subsystem: Ubiquinone and other terpenoid-quinone biosynthesis